Type I inositol 3,4-bisphosphate 4-phosphatase (Inositol polyphosphate-4-phosphatase type I A, INPP4A, UniProt E1B820)

Organism: not recorded

Reactions catalysed
1D-Myo-inositol 3,4-bisphosphate + Water => 1D-myo-Inositol 3-phosphate + Phosphate